Pathway figure: The three top ranked pathways in this study.‘Syndecan-1-mediated signaling events’ from PID; (B) ‘Signaling of hepatocyte growth factor (c-Met)’ from BioCarta; (C) ‘Growth hormone signaling pathways’ from BioCarta
Paper: Pathway analysis of breast cancer genome wide association study highlights three pathways and one canonical signaling cascade. Idan Menashe, et al. Cancer Res. ;70(11):4453-4459. PMC2907250, Figure 1
Text mining of the figure suggests these Homo sapiens genes: BSG, PRKACA, GRB2, HPSE, HGF, CASK, HRAS, TG, PTPN11, CRK, PTEN, JUN

Caption: Schematic illustration of the three top ranked pathways in this study.‘Syndecan-1-mediated signaling events’ from PID; (B) ‘Signaling of hepatocyte growth factor (c-Met)’ from BioCarta; (C) ‘Growth hormone signaling pathways’ from BioCarta. Genes (ellipses) are color-coded according to their minP value that assesses the significance of the most strongly associated SNP in each gene, using a permutation-based resampling procedure (10,000 permutations) that takes into account the number of SNPs in a gene and their underlying linkage disequilibrium (LD) structure. Arrows indicate interaction or positive regulation and perpendicular lines indicate negative regulation. Blue diamonds represent the cellular processes induced by these pathways. Red broken boxes outline the genes of the RAS/RAF/MAPK canonical signaling cascade
